A pathway curated in 187 organisms.

Sub-pathway: glycine from L-threonine
Step 1 of 2:
- L-threonine 3-dehydrogenase (EC 1.1.1.103), 184 proteins: L-threonine + NAD(+) = (2S)-2-amino-3-oxobutanoate + NADH + H(+)
- L-threonine 3-dehydrogenase, mitochondrial (EC 1.1.1.103), 3 proteins: L-threonine + NAD(+) = (2S)-2-amino-3-oxobutanoate + NADH + H(+)
- Probable L-threonine dehydrogenase (EC 1.1.1.1, 1.1.1.103), 1 protein: L-threonine + NAD(+) = (2S)-2-amino-3-oxobutanoate + NADH + H(+); a primary alcohol + NAD(+) = an aldehyde + NADH + H(+); a secondary alcohol + NAD(+) = a ketone + NADH + H(+); butan-1-ol + NAD(+) = butanal + NADH + H(+)
Step 2 of 2:
- 2-amino-3-ketobutyrate coenzyme A ligase (EC 2.3.1.29), 4 proteins: glycine + acetyl-CoA = (2S)-2-amino-3-oxobutanoate + CoA
- 2-amino-3-ketobutyrate coenzyme A ligase, mitochondrial (EC 2.3.1.29), 2 proteins: glycine + acetyl-CoA = (2S)-2-amino-3-oxobutanoate + CoA

Pathway: L-threonine degradation via oxydo-reductase pathway (amino-acid degradation).
